Ortholog: Straboviridae DNA adenine methylase
KEGG ortholog K26414
Symbol: DAM
EC: 2.1.1.72

[Functional classification]
* KEGG Orthology (KO) > Brite Hierarchies > Viral protein families > Viral proteins
* Enzymes > 2. Transferases > 2.1  Transferring one-carbon groups > 2.1.1  Methyltransferases > 2.1.1.72  site-specific DNA-methyltransferase (adenine-specific)
* Viral proteins > dsDNA viruses (phages) > Escherichia phage

[Cross-references]
* GO: 0009007

[References]
* Miner Z et al. Single amino acid changes that alter the DNA sequence specificity of the DNA-[N6-adenine] methyltransferase (Dam) of bacteriophage T4. Nucleic Acids Res 17:8149-57 (1989) PMID:2510127
